# DAG1 mutation
KEGG variant 1605v1, Homo sapiens
Type: Loss of function
Gene: DAG1  dystroglycan 1 preproprotein

[Variations]
- mutations; OmimVar: 128239

[Networks]
- Cytoskeleton in muscle cells (nt06539)

[Diseases]
- Limb-girdle muscular dystrophy (H00593)
- Muscular dystrophy-dystroglycanopathy (H02307)

[References]
- Hara Y et al. A dystroglycan mutation associated with limb-girdle muscular dystrophy. N Engl J Med 364:939-46 (2011) PMID:21388311
